10-methyl-3-oxo-dodecanoyl-ACP (cpd11508) in ModelSEED biochemistry

formula C24H43N2O9PRS, charge -1, mass 567.0

Formed in:
- Malonyl-acyl-carrierprotein- + 8-methyl-decanoyl-ACP <=> CO2 + ACP + 10-methyl-3-oxo-dodecanoyl-ACP (rxn05371, EC 2.3.1.0)
Consumed in:
- NADPH + H+ + 10-methyl-3-oxo-dodecanoyl-ACP <=> NADP + 10-methyl-3-hydroxy-dodecanoyl-ACP (rxn05372, EC 1.1.1.0)